# 2-Bromo-5-hydroxy-N-[2-(4-hydroxyphenyl)ethyl]-4-methoxy-N-methylbenzamide
KEGG compound C12252

## Properties
* Formula: C17H18BrNO4
* Exact mass: 379.0419
* Mol weight: 380.23

## Cross-references
* PubChem: 14397
* ChEBI: 31077
* NIKKAJI: J1.404.114A
